Organism: Prochlorococcus marinus (strain MIT 9515)

Member: tRNA (guanine-N(7)-)-methyltransferase, gene trmB (P9515_02731), UniProt A2BUM1, EC 2.1.1.33
  guanosine(46) in tRNA + S-adenosyl-L-methionine = N(7)-methylguanosine(46) in tRNA + S-adenosyl-L-homocysteine [RHEA:42708]
  Evidence for the pathway: by sequence model

Pathway: N(7)-methylguanine-tRNA biosynthesis (trna modification) in Prochlorococcus marinus (strain MIT 9515).
